Ergosterol biosynthesis in Candida glabrata (strain ATCC 2001 / BCRC 20586 / JCM 3761 / NBRC 0622 / NRRL Y-65 / CBS 138) (Yeast) (Nakaseomyces glabratus)

Class: Steroid metabolism

Sub-pathway: ergosterol from zymosterol
Step 1 of 5: Sterol 24-C-methyltransferase, gene ERG6 (CAGL0H04653g), UniProt Q6FRZ7, EC 2.1.1.41
  zymosterol + S-adenosyl-L-methionine = fecosterol + S-adenosyl-L-homocysteine + H(+) [RHEA:21128]
Step 3 of 5: Delta(7)-sterol 5(6)-desaturase, gene ERG3 (CAGL0F01793g), UniProt P50860, EC 1.14.19.20
  a Delta(7)-sterol + 2 Fe(II)-[cytochrome b5] + O2 + 2 H(+) = a Delta(5),Delta(7)-sterol + 2 Fe(III)-[cytochrome b5] + 2 H2O [RHEA:54320]
  Cofactors: Fe cation
  Location: Endoplasmic reticulum membrane; Multi-pass membrane protein
  Function: Catalyzes the introduction of a C-5 double bond in the B ring of ergosterol. May contribute to the regulation of ergosterol biosynthesis.
